L-N6-(1-iminoethyl)lysine-5-tetrazole-amide
organism not stated, Comparative Toxicogenomics Database, MeSH C487860

L-N6-(1-iminoethyl)lysine-5-tetrazole-amide results in decreased activity of protein:
- NOS2 (PMID 11701602)
